Automatic matches of the figure's words to Homo sapiens gene names (unchecked): MYC, DDX3X, ECSIT, FOXO3, HACE1, PTPRK

Caption: Molecular pathogenesis of Epstein-Barr virus-positive NK/T-cell lymphoma. EBV latent membrane protein-1 (LMP-1) activates the downstream signaling pathways, one of which is the NF-κB pathway. Together with PI3K/Akt pathways, NF-κB leads to the upregulation of survivin, which further inhibits cell apoptosis. Activation of JAK/STAT is associated with the upregulation of EZH2, which results in DNA methylation and gene transcription, and ultimately induces cell proliferation. Both the NF-κB pathway and JAK/STAT pathway upregulates the expression of PD-L1 on the surface of lymphoma cells and they escape from the immune surveillance of activated T cells. The deletion of chromosome 6q silences many tumor suppressor genes, such as PTPRK and PRDMI, which directly result in the activation of JAK/STAT and myc pathways. Moreover, gene mutation including P53, ECSIT, DDX3X are also involved in the oncogenesis of ENKL through the pathways mentioned above.
Paper: Epstein-Barr Virus-Positive Natural Killer/T-Cell Lymphoma. Qingqing Cai, et al. Front Oncol. 2019;9:386. PMC6527808, Figure 1
Pathway figure: Molecular pathogenesis of Epstein-Barr virus-positive NK/T-cell lymphoma
